Type: synthetic organic

Targets:
Glycine Receptor (All subtypes) (channel blocker; pIC50 5.9; human; PMID 8090751)
Glycine Receptor (All subtypes) (subunit-specific, inhibition; α1 > α2; PMID 8090751)
glycine receptor α1 subunit [GLRA1] (channel blocker, non-selective; pIC50 5.9; human; PMID 8090751)
glycine receptor α2 subunit [GLRA2] (channel blocker, non-selective; pIC50 4.7; human; PMID 8090751)
glycine receptor β subunit [Glrb] (channel blocker, non-selective; pIC50 5.6; rat; when co-expressed with the human α1 subunit; PMID 8090751)
glycine receptor β subunit [Glrb] (channel blocker, non-selective; pIC50 5.1; rat; when co-expressed with the human α2 subunit; PMID 8090751)

Ligand: cyanotriphenylborate